# androgen-induced gene 1 protein
KEGG ortholog K29009
Symbol: AIG1

Genes in model organisms:
- Homo sapiens (human): AIG1
- Rattus norvegicus (rat): Aig1
